Regulon: NrdR regulon
Species: Streptomyces griseus subsp. griseus NBRC 13350
Database: RegPrecise 3
Biological process: Deoxyribonucleotide biosynthesis
Effector: Deoxyribonucleotides
Regulator family: NrdR
Regulator locus tag: SGR_1716
Regulog: NrdR - Streptomycetaceae
Regulator type: Transcription factor
Regulation mode: repressor
Size: 4 genes in 2 operons
Method: comparative genomics reconstruction; positions are relative to the first gene's start codon

Regulated operons:
- nrdR-nrdJ. Sites: ACCCTAGATCTAGTGG at -159 (score 5.2); CGCCCAGAAGTTGTGG at -128 (score 3.8). Genes: nrdR (SGR_1716): Ribonucleotide reductase transcriptional regulator NrdR; nrdJ (SGR_1715): Ribonucleotide reductase of class II (coenzyme B12-dependent) (EC 1.17.4.1).
- nrdA-nrdB. Sites: ACACAACATGTGGGGG at -303 (score 5); CCCCCACATGTATGCT at -271 (score 3.5). Genes: nrdA (SGR_2299): Ribonucleotide reductase of class Ia (aerobic), alpha subunit (EC 1.17.4.1); nrdB (SGR_2300): Ribonucleotide reductase of class Ia (aerobic), beta subunit (EC 1.17.4.1).
